MNXR163884: GDP-alpha-D-mannose:[alpha-D-Man-(1->3)-alpha-D-Man-(1->3)-alpha-D-Man-(1->2)-alpha-D-Man-(1->2)]n-alpha-D-Man-(1->3)-alpha-D-Man-(1->3)-alpha-D-Man-(1->3)-alpha-D-GlcNAc-diphospho-ditrans,octacis-undecaprenol 2-alpha-mannosyltransferase (configuration-retaining)

Reaction: 2 GDP (MNXM1103285) + 2 H(+) (MNXM1) + alpha-D-Man-(1->2)-alpha-D-Man-(1->2)-[alpha-D-Man-(1->3)-alpha-D-Man-(1->3)-alpha-D-Man-(1->2)-alpha-D-Man-(1->2)]n-alpha-D-Man-(1->3)-alpha-D-Man-(1->3)-alpha-D-Man-(1->3)-alpha-D-GlcNAc-di-trans,octa-cis-undecaprenol (MNXM728942) = 2 GDP-alpha-D-mannose (MNXM1104188) + [alpha-D-Man-(1->3)-alpha-D-Man-(1->3)-alpha-D-Man-(1->2)-alpha-D-Man-(1->2)]n-alpha-D-Man-(1->3)-alpha-D-Man-(1->3)-alpha-D-Man-(1->3)-alpha-D-GlcNAc-ditrans,octacis-undecaprenol (MNXM741834)
Mass and charge balanced.
EC numbers: 2.4.1.371 (polymannosyl GlcNAc-diphospho-ditrans,octacis-undecaprenol 2,3-alpha-mannosylpolymerase)

The same reaction in each source database:
- KEGG R12525 (GDP-alpha-D-mannose:[alpha-D-Man-(1->3)-alpha-D-Man-(1->3)-alpha-D-Man-(1->2)-alpha-D-Man-(1->2)]n-alpha-D-Man-(1->3)-alpha-D-Man-(1->3)-alpha-D-Man-(1->3)-alpha-D-GlcNAc-diphospho-ditrans,octacis-undecaprenol 2-alpha-mannosyltransferase (configuration-retaining)): 2 GDP-mannose + [alpha-D-Man-(1->3)-alpha-D-Man-(1->3)-alpha-D-Man-(1->2)-alpha-D-Man-(1->2)]n-alpha-D-Man-(1->3)-alpha-D-Man-(1->3)-alpha-D-Man-(1->3)-alpha-D-GlcNAc-diphospho-ditrans,octacis-undecaprenol <=> 2 GDP + alpha-D-Man-(1->2)-alpha-D-Man-(1->2)-[alpha-D-Man-(1->3)-alpha-D-Man-(1->3)-alpha-D-Man-(1->2)-alpha-D-Man-(1->2)]n-alpha-D-Man-(1->3)-alpha-D-Man-(1->3)-alpha-D-Man-(1->3)-alpha-D-GlcNAc-diphospho-ditrans,octacis-undecaprenol
